FAM13B: pathway-derived functional interactions
Reactome functional interaction network. Organism: Homo sapiens.

- FAM13B acts on [catalysis] CDC42, RAC1.